Integrative multi-omics identifies high risk multiple myeloma subgroup associated with significant DNA loss and dysregulated DNA repair and cell cycle pathways
PMC8684160
